Lacc1: innate immunity interactions
Curated in InnateDB. Organism: Mus musculus.

Tal1 interacts with Lacc1 (physical association; Lacc1 dna). chromatin immunoprecipitation assay, hematopoietic progenitor cell, hematopoietic cell line, PMID 19346495